Organism: Mycolicibacterium smegmatis (strain ATCC 700084 / mc(2)155) (Mycobacterium smegmatis)

Sub-pathway: D-glyceraldehyde 3-phosphate and glycerone phosphate from D-glucose
Step 2 of 4: Glucose-6-phosphate isomerase, gene pgi (MSMEG_5541), UniProt A0R3N9, EC 5.3.1.9
  alpha-D-glucose 6-phosphate = beta-D-fructose 6-phosphate [RHEA:11816]
  Location: Cytoplasm
  Evidence for the pathway: by sequence model

Sub-pathway: pyruvate from D-glyceraldehyde 3-phosphate
Step 1 of 5: Glyceraldehyde-3-phosphate dehydrogenase, gene gapA (MSMEG_3084), UniProt A0QWW2, EC 1.2.1.12
  D-glyceraldehyde 3-phosphate + phosphate + NAD(+) = (2R)-3-phospho-glyceroyl phosphate + NADH + H(+) [RHEA:10300]
  Location: Cytoplasm
  Function: Catalyzes the oxidative phosphorylation of glyceraldehyde 3-phosphate (G3P) to 1,3-bisphosphoglycerate (BPG) using the cofactor NAD. The first reaction step involves the formation of a hemiacetal intermediate between G3P and a cysteine residue, and this hemiacetal intermediate is then oxidized to a thioester, with concomitant reduction of NAD to NADH. The reduced NADH is then exchanged with the second NAD, and the thioester is attacked by a nucleophilic inorganic phosphate to produce BPG.
  Evidence for the pathway: curator inference
Step 2 of 5: Phosphoglycerate kinase, gene pgk (MSMEG_3085), UniProt A0QWW3, EC 2.7.2.3
  (2R)-3-phosphoglycerate + ATP = (2R)-3-phospho-glyceroyl phosphate + ADP [RHEA:14801]
  Location: Cytoplasm
  Evidence for the pathway: by sequence model
Step 4 of 5: Enolase, gene eno (MSMEG_5415), UniProt A0R3B8, EC 4.2.1.11
  (2R)-2-phosphoglycerate = phosphoenolpyruvate + H2O [RHEA:10164]
  Cofactors: Mg(2+)
  Location: Cytoplasm. Secreted. Cell surface
  Evidence for the pathway: by sequence model

Pathway: glycolysis (carbohydrate degradation) in Mycolicibacterium smegmatis (strain ATCC 700084 / mc(2)155) (Mycobacterium smegmatis).
